Organism: Homo sapiens
Source: HumanCyc (gene list; steps from MetaCyc)

Reaction steps:
1. glycine + a [glycine-cleavage complex H protein] N6-[(R)-lipoyl]-L-lysine + H+ <=> a [glycine-cleavage complex H protein] N6-aminomethyldihydrolipoyl-L-lysine + CO2 (EC 1.4.4.2)
   enzyme: glycine dehydrogenase, encoded by GLDC; located in cytoplasm, mitochondrion
   follows step 3
2. a [glycine-cleavage complex H protein] N6-aminomethyldihydrolipoyl-L-lysine + a tetrahydrofolate <=> a [glycine-cleavage complex H protein] N6-dihydrolipoyl-L-lysine + a 5,10-methylenetetrahydrofolate + ammonium (EC 2.1.2.10)
   enzyme: aminomethyltransferase, encoded by AMT; located in cytoplasm, mitochondrion
3. a [glycine-cleavage complex H protein] N6-dihydrolipoyl-L-lysine + NAD+ <=> a [glycine-cleavage complex H protein] N6-[(R)-lipoyl]-L-lysine + NADH + H+ (EC 1.8.1.4)
   enzyme: dihydrolipoyl dehydrogenase, encoded by DLD; located in mitochondrial lumen

Genes (4): GLDC, AMT, DLD, GCSH

The pathway described above is: glycine cleavage

Identifier: GLYCLEAV-PWY
Synonyms: glycine cleavage system; glycine decarboxylase complex; gcv system; glycine cleavage complex
Pathway class: Glycine Degradation
Part of: glycine biosynthesis II
Expected taxonomic range: Archaea; Eukaryota; Bacteria
Key reactions: glycine decarboxylase
References: PMID 6426463, 9655933, 11286922, 10806386, 12795594, 6469978, 11495998, 6402507, 6790577, 8655478, 1993704, 16450403, 15272174, 12411477, 15791207, 16051266, 1526969, 12702322, 9934985, 3080433, 1993703, 11752427

Summary (from the reference record of this pathway):
General Background

2-oxo acid dehydrogenase complexes convert 2-oxo acids to the corresponding acyl-CoA derivatives and produce NADH and CO2 in an irreversible reaction. Five members of this family are known at present, including the pyruvate dehydrogenase complex (PDHC), the 2-oxoglutarate dehydrogenase complex (OGDHC), the branched-chain α-keto acid dehydrogenase complex (BCDHC), the glycine cleavage complex (GDHC - this pathway), and the acetoin dehydrogenase complex (ADHC). They all function at strategic points in (usually aerobic) catabolic pathways and are subject to stringent control [PMID 9655933].

With the exception of GDHC, the 2-oxo acid dehydrogenase complexes share a common structure. They consist of three main components, namely a 2-oxo acid dehydrogenase (E1), a dihydrolipoamide acyltransferase (E2), and dihydrolipoamide dehydrogenase (E3). In Gram-positive bacteria and mitochondria, the E1 component is a heterodimer composed of two subunits, while in Gram-negative bacteria it is made of a single type of subunit.

In all cases described so far, many copies of each subunit assemble to form the full complex. For example, the Escherichia coli K-12 pyruvate dehydrogenase comprises 24, 24, and 12 units of the E1, E2, and E3 components, respectively. The core of the complex is made of either 24 (Gram-negative bacteria) or 60 (mitochondria) E2 units, which contain the lipoyl active site in the form of lipoyllysine, as well as binding sites for the other two subunits. E1, which contains a thiamin diphosphate cofactor, catalyzes the binding of the 2-oxo acid to the lipoyl group of E2, which then transfers an acyl group (the nature of the acyl group depends on the particular enzyme) to coenzyme A, forming an acyl-CoA. During this transfer, the lipoyl group is reduced to dihydrolipoyl. E3 then transfers the protons to NAD, forming NADH and restoring the dihydrolipoyllysine group back to lipoyllysine.

Cryoelectron microscopy of PDHC from Geobacillus stearothermophilus [PMID 12411477] and ox kidney [PMID 11752427] has revealed that the E2 inner core is surrounded by an outer shell of E1 and E3 components, with the lipoyl domains confined to the annular space between them where they must make successive journeys between the three types of active sites (E1-E3), which are physically far apart [PMID 12795594].

About This Pathway

In eukaryotes the mitochondrial glycine cleavage complex (glycine decarboxylase complex) is a loosely-associated multienzyme complex that catalyzes the oxidative cleavage of glycine to carbon dioxide, ammonia, and a methylene group, in a multistep reaction (in [PMID 15791207]). The methylene group, carried by 5,10-methylenetetrahydropteroyl mono-L-glutamate, enters cellular one-carbon metabolism. In mammals, it is the primary pathway for glycine catabolism [PMID 6402507].

The glycine cleavage complex is composed of four different proteins: the P-protein (EC 1.4.4.2, glycine dehydrogenase (aminomethyl-transferring)); the T-protein (EC 2.1.2.10, aminomethyltransferase); the L-protein (EC 1.8.1.4, dihydrolipoyl dehydrogenase); and the H-protein (lipoyl-carrier protein, a non-enzyme that contains a lipoyl group that interacts successively with the three other components of the complex during the enzymatic reactions. The L-protein (also known as the E3 component) also participates in the pyruvate decarboxylation to acetyl CoA, the 2-oxoglutarate decarboxylation to succinyl-CoA, and the 2-oxoisovalerate decarboxylation to isobutanoyl-CoA multienzyme systems.

In plants, this complex is known as the glycine decarboxylase complex and functions in photorespiration. Its components from the mitochondria of Pisum sativum (pea) leaf have been extensively studied [PMID 3080433] and reviewed in [PMID 11286922]. In vertebrates, the components of the glycine cleavage complex from Gallus gallus (chicken) have been well studied [PMID 1993704, 1526969, 1993703].

The glycine cleavage complex is also present in bacteria as shown here for the Escherichia coli glycine cleavage system [PMID 11495998]. In addition, components of the glycine cleavage complex have been characterized in archaea including the T-protein from Pyrococcus horikoshii [PMID 15272174] and the L-protein from halophilic archaebacteria [PMID 6426463, 8655478] (although the role of the L-protein in glycine metabolism in halophiles is unclear [PMID 8655478]). In yeast, studies have been done on the regulation of genes encoding components of the glycine cleavage complex [PMID 12702322].

In humans, non-ketotic hyperglycinemia results from deficiency-causing mutations in the genes encoding P-protein, or T-protein. This autosomal recessively inherited disorder results in accumulation of large amounts of glycine in body fluids such as plasma and cerebrospinal fluid, causing severe neurological symptoms [PMID 16450403] and in [PMID 16051266]. Mutations in gene DLD that encodes L-protein can result in lipoamide dehydrogenase deficiency, a disease with multiple physiological symptoms and significant morbidity [PMID 9934985].

Crystal structures of the components of the glycine cleavage complex have been determined from plant, animal, and bacterial sources. References include: P-protein [PMID 15791207], T-protein [PMID 15272174, 16051266], L-protein [PMID 10806386], and H-protein [PMID 10806386].

The reactions of the glycine cleavage complex are reversible, and also provide a route for glycine biosynthesis (see MetaCyc pathway glycine biosynthesis II).
